MNXR182747: TrnRxn_cpd26493

Reaction: iron(2+) sulfate heptahydrate (MNXM156878) [side 1] = iron(2+) sulfate heptahydrate (MNXM156878) [side 2]
Mass and charge balanced. Transport between compartments.

The same reaction in each source database:
- ModelSEED rxn39140 (TrnRxn_cpd26493): ferrous sulfate heptahydrate [inside] = ferrous sulfate heptahydrate [outside]
